Curated chemical-gene interactions, Comparative Toxicogenomics Database
Organism: Chlorocebus aethiops

The compound results in decreased activity of protein:
- ACHE (PMID 18555982)

Interactions in context:
- asoxime chloride inhibits the reaction [the compound results in decreased activity of ACHE protein] (PMID 18555982)
- HLo 7 inhibits the reaction [the compound results in decreased activity of ACHE protein] (PMID 18555982)
- N,N'-monomethylenebis(pyridiniumaldoxime) inhibits the reaction [the compound results in decreased activity of ACHE protein] (PMID 18555982)
- Pralidoxime Compounds inhibits the reaction [the compound results in decreased activity of ACHE protein] (PMID 18555982)

Compound: Soman (MeSH D012999)
